A drug

## Properties
  Type: Peptide
  Sequence: QTSVSPSKVI LPRGGSVLVT CSTSCDQPKL LGIETPLPKK ELLLPGNNRK VYELSNVQED SQPMCYSNCP DGQSTAKTFL TVYWTPERVE LAPLPSWQPV GKNLTLRCQV EGGAPRANLT VVLLRGEKEL KREPAVGEPA EVTTTVLVRR DHHGANFSCR TELDLRPQGL ELFENTSAPY QLQTFVLPAT PPQLVSPRVL EVDTQGTVVC SLDGLFPVSE AQVHLALGDQ RLNPTVTYGN DSFSAKASVS VTAEDEGTQR LTCAVILGNQ SQETLQTVTI YSFPAPNVIL TKPEVSEGTE VTVKCEAHPR AKVTLNGVPA QPLGPRAQLL LKATPEDNGR SFSCSATLEV AGQLIHKNQT RELRVLYGPR LDERDCPGNW TWPENSQQTP MCQAWGNPLP ELKCLKDGTF PLPIGESVTV TRDLEGTYLC RARSTQGEVT REVTVNVLSP RYE

## Efficacy
  Antiviral

The drug described above: Tremacamra (USAN)
KEGG drug D06210

## Comment
  1-453-glycoprotein ICAM-I (human reduced)
  inhibitor of viral attachment to host cells

## Cross-references
  CAS: 155576-45-7
  PubChem: 47207868
